ZGRF1
Organism: Homo sapiens
Identifier: Q86YA3
Protein name: 5'-3' DNA helicase ZGRF1

Regulation collected from pathway and interaction resources:
- E2F4 (Transcription factor E2F4) regulates transcription of ZGRF1 [HTRIdb; PMID 17531812]
- FOXP3 (Forkhead box protein P3) regulates transcription of ZGRF1 [HTRIdb; PMID 20554955]

Intercellular roles and location: intracellular